Organism: Porphyra purpurea (Red seaweed) (Ulva purpurea)

Member: Ferredoxin-dependent glutamate synthase, gene gltB, UniProt P51375, EC 1.4.7.1
  2 oxidized [2Fe-2S]-[ferredoxin] + 2 L-glutamate = L-glutamine + 2 reduced [2Fe-2S]-[ferredoxin] + 2-oxoglutarate + 2 H(+) [RHEA:12128]
  Cofactors: [3Fe-4S] cluster, FAD, FMN
  Location: Plastid, chloroplast stroma

Pathway: nitrogen metabolism (energy metabolism) in Porphyra purpurea (Red seaweed) (Ulva purpurea).
